Nckap1: innate immunity interactions
Curated in InnateDB. Organism: Mus musculus.

- Eed interacts with Nckap1 (physical association). coimmunoprecipitation, stem cell, embryo, PMID 24457600; affinity chromatography technology, PMID 24457600
- Nckap1 interacts with Irf8 (physical association; Nckap1 dna). chromatin immunoprecipitation array, macrophage, ascites, PMID 21731497